Ortholog: protein S100-A1
KEGG ortholog K23758
Symbol: S100A1

Pathways:
Cornified envelope formation (map04382)

Functional classification:
KEGG Orthology (KO) > Brite Hierarchies > Protein families: signaling and cellular processes > Domain-containing proteins not elsewhere classified
Domain-containing proteins not elsewhere classified > EF-hand domain-containing proteins > S100 proteins

Genes in model organisms:
Homo sapiens (human): S100A1
Mus musculus (house mouse): S100a1
Rattus norvegicus (rat): S100a1
Danio rerio (zebrafish): s100s, s100a1

Cross-references:
TC: 8.A.81.1.1

References:
Engelkamp D et al. S100 alpha, CAPL, and CACY: molecular cloning and expression analysis of three calcium-binding proteins from human heart. Biochemistry 31:10258-64 (1992) PMID:1384693
